Sugar–SLs crosstalk in bud outgrowth regulation
Decoding the sugar–strigolactone crosstalk: new frontier in plant growth and stress resilience. Yuhui Wang, et al. Hortic Res. 2026 Jan;13(1). PMC12881860, F4

Sugar–SLs crosstalk in bud outgrowth regulation. Sugars promote bud activation via multiple signaling pathways, including trehalose-6-phosphate (T6P) signaling, hexokinase 1 (HXK1)-dependent sugar sensing, and HXK1-driven glycolysis/tricarboxylic acid (TCA) cycle activity and the oxidative pentose phosphate pathway (OPPP). These metabolic pathways support bud growth locally, in part by repressing the central bud dormancy regulator BRANCHED 1 (BRC1). T6P also induces the expression of FLOWERING LOCUS T (FT) and the sugar transporters SWEETs (SUGAR WILL EVENTUALLY BE EXPORTED TRANSPORTERS), which facilitate sugar delivery to developing buds and further reinforce their activation. Such sugar delivery might also be mediated by other transporters, such as SUTs (Sucrose Transporters) and STPs (Sugar Transport Proteins). Conversely, SLs inhibit branching by promoting the degradation of SMXLs repressors via the D14-D3/MAX2-SCF complex, which in turn enhances BRC1 expression via SPLs (SQUAMOSA PROMOTER BINDING PROTEIN-LIKE). SLs also repress Trehalose-6-PHOSPHATE SYNTHASE (TPS1), resulting in the reduction of T6P production. Additionally, citrate—a metabolite of the TCA cycle—can interfere with SL perception by reducing the binding of D3/MAX2 to D14 in vitro, thereby weakening SL-mediated repression. BRC1/TB1 emerges as a key integrative node modulated antagonistically by sugar availability and SL signaling. SPLs (SPL9 and 15 in Arabidopsis and SPL14 in rice). Blue arrows represent activation, red blunt-ended lines indicate repression
